Candidate Homo sapiens genes, from OCR of the figure and alias matching: MDM2, RHO, PTEN

Caption: Model for central prostate cancer-related processes and their miRNA-mediated regulation. Solid-framed transcripts are predicted targets by miR-106b-25 cluster and/or miR-22. Dashed-framed transcripts are validated miRNA target genes. Arrows indicate activation, dashed lines inducement, and blunted arrows inhibition. (A) RHO/ROCK (RHO kinase) signaling regulates actin cytoskeletal dynamics in several metastatic tumors (). ERK/MAPK regulates the actin cytoskeleton and contraction required to drive cell motility, whereas a down-regulation of ERK leads to cell migration (). We found ERK and GRLF1 targeted by miR-106b-25. (B) IL-6 mediated cell proliferation via activation of the MAPK pathway. Down-regulation of AKT and DUSP lead to an activation of MKK/JNK (), which is required for the growth of prostate carcinoma (). We found inhibitors such as AKT and DUSP targeted by miR-106b-25 and miR-22 indicating the oncomir character of the queried miRNAs. (C) Activation of the p53 pathway is induced by MAPK. The p53 pathway is actively involved in cell-cycle arrests and p53-dependent apoptosis (; ). We found central players of cell-cycle arrest targeted by miR-106b-25 and miR-22. showed that p21 is a direct target of miR-106b and that its silencing plays a key role in cell-cycle progression by modulating check point functions.
Paper: miTALOS: Analyzing the tissue-specific regulation of signaling pathways by human and mouse microRNAs. Andreas Kowarsch, et al. RNA. 2011 May;17(5):809-819. PMC3078731, F3
Pathway figure: Central prostate cancer-related processes and their miRNA-mediated regulation
